il10 (ZFIN:ZDB-GENE-051111-1)
Organism: Danio rerio
Type: Gene Ontology causal activity model

Annotated activities:
- il10 acts causally upstream of or within response to lipopolysaccharide [direct assay: PMID 16202237]
- il10 acts causally upstream of or within defense response to bacterium [mutant phenotype: PMID 29985419]